Relations of Homo sapiens TCEAL8 in Comparative Toxicogenomics Database, through Pathway Commons
Pathway Commons computed the links between genes from records about chemicals. Many just mean that two genes share a chemical or a treatment in the cited papers.

TCEAL8 has its expression controlled by INS [PMID 28628672].
TCEAL8 is affected by (-)-epigallocatechin 3-gallate [PMID 22079256]; 17beta-estradiol [PMID 31614463]; 2-methylcholine [PMID 21179406]; 2-palmitoylglycerol [PMID 37199045]; 3-isobutyl-1-methyl-7H-xanthine [PMID 28628672]; CGP 52608 [PMID 28238834]; N(alpha)-methyl-L-tryptophan [PMID 31054353]; S-(1,2-dichlorovinyl)-L-cysteine [PMID 35811015]; aflatoxin B1 [PMID 27153756]; benzo[a]pyrene [PMID 27901495]; bisphenol A [PMID 25181051, 30903817]; bisphenol F [PMID 28628672]; butanal [PMID 26079696]; cisplatin [PMID 27392435]; copper(II) sulfate [PMID 19549813]; cyclosporin A [PMID 25562108]; dexamethasone [PMID 28628672]; dicrotophos [PMID 28302478]; disodium selenite [PMID 18175754]; doxorubicin [PMID 29803840]; hydrogen peroxide [PMID 21179406]; indometacin [PMID 28628672]; lipopolysaccharide [PMID 35811015]; paracetamol [PMID 21420995, 29067470, 33387578]; phenobarbital [PMID 19136022, 19159669].
TCEAL8 is affected by potassium chromate [PMID 22079256]; propanal [PMID 26079696]; quercetin [PMID 21632981]; sodium arsenite [PMID 22714537, 24570342]; temozolomide [PMID 31758290]; valproic acid [PMID 17963808, 23179753, 25979313].
TCEAL8 is in a complex with RORA.